Increase, Mitochondrial dysfunction leads to Necrosis
Key event relationship 3149, AOP-Wiki
Upstream event: Increase, Mitochondrial dysfunction
Downstream event: Necrosis

Part of:
- AOP from chemical insult to cell death (AOP 205)